Simplified illustration of the lysine biosynthetic pathway in C
Engineering a Lactobacillus Lysine Riboswitch to Dynamically Control Metabolic Pathways for Lysine Production in Corynebacterium glutamicum. Qingwei Jiang, et al. Microorganisms. 2024 Mar;12(3). PMC10974012, F1

A simplified illustration of the lysine biosynthetic pathway in C. glutamicum. Abbreviation: AK, aspartate kinase (lysC); ASD, aspartyl semialdehyde dehydrogenase (asd); HSD, homoserine dehydrogenase (hom); RS-A, riboswitch-activated regulation; RS-R, riboswitch-repressed regulation

Automatic matches of the figure's words to Homo sapiens gene names (unchecked): PAEP, PREP, PTPN22, ARSD, CIT, DHDDS
